EC 3.2.1.178: beta-porphyranase (BRENDA)
Reaction: hydrolysis of beta-D-galactopyranose-(1->4)-alpha-L-galactopyranose-6-sulfate linkages in porphyran
Class: Hydrolases > Glycosylases > Glycosidases, i.e. enzymes that hydrolyse O- and S-glycosyl compounds
Synonyms: beta-porphyranase A, BpGH16B, BpGH86A, endo-beta-porphyranase, PORA, PORB, porphyranase
MetaCyc pathways: porphyran degradation

Correc, G.; Hehemann, J.H.; Czjzek, M.; Helbert, W. Structural analysis of the degradation products of porphyran digested by Zobellia galactanivorans ?-porphyranase A (2011), Carbohydr. Polym., 83, 277-283.
Organisms: Zobellia galactanivorans
Protein: porA (D7GXG0)
Substrates and products: porphyran + H2O -> alpha-L-galactopyranose-6-sulfate-(1->3)-beta-D-galactopyranoside + oligosaccharides derived from porphyran (the backbone of porphyran consists largely (~70%) of (1->3)-linked beta-D-galactopyranose followed by (1->4)-linked alpha-L-galactopyranose-6-sulfate. The other 30% are mostly agarobiose repeating units of (1->3)-linked beta-D-galactopyranose followed by (1->4)-linked 3,6-anhydro-alpha-L-galactopyranose. Methylation of the D-galactose prevents its binding at position -1. The disaccharide alpha-L-galactopyranose-6-sulfate-(1->3)-beta-D-galactose and oligosaccharides of the alpha-L-Galp-6-sulfate-(1->3)-beta-D-Galp series are the major final product)
Cloning: His-tagged expression in Escherichia coli
Purification: recombinant enzyme
Names used: beta-porphyranase A

Hehemann, J.H.; Correc, G.; Barbeyron, T.; Helbert, W.; Czjzek, M.; Michel, G. Transfer of carbohydrate-active enzymes from marine bacteria to Japanese gut microbiota (2010), Nature, 464, 908-912.
Organisms: Zobellia galactanivorans
Protein: porB (D7GXF9), porA (D7GXG0)
Substrates and products: porphyran + H2O -> alpha-L-galactopyranose-6-sulfate-(1->3)-beta-D-galactopyranoside + ? (the enzyme cleaves the (1->4) linkages between beta-D-galactopyranose and alpha-L-galactopyranose-6-sulfate, forming mostly the disaccharide alpha-L-galactopyranose-6-sulfate-(1->3)-beta-D-galactopyranoside, although some longer oligosaccharides of even number of residues are also observed. Since the enzyme is inactive on the non-sulfated agarose portion of the porphyran backbone, some agarose fragments are also included in the products); porphyran + H2O -> alpha-L-galactopyranose-6-sulfate-(1->3)-beta-D-galactopyranoside + ? (the enzyme cleaves the (1->4) linkages between beta-D-galactopyranose and alpha-L-galactopyranose-6-sulfate, forming mostly the disaccharide alpha-L-galactopyranose-6-sulfate-(1->3)-beta-D-galactose, although some longer oligosaccharides of even number of residues are also observed. Since the enzyme is inactive on the non-sulfated agarose portion of the porphyran backbone, some agarose fragments are also included in the products)
Variants: E139S (inactive mutant enzyme)
Crystal structure: crystal structures of an inactivated mutant (E139S) of PorA in complex with a porphyran tetrasaccharide; crystal structures of PorB in complex with a porphyran tetrasaccharide
Cloning: expression in Escherichia coli
Names used: PORA; PORB

Hehemann, J.H.; Correc, G.; Thomas, F.; Bernard, T.; Barbeyron, T.; Jam, M.; Helbert, W.; Michel, G.; Czjzek, M. Biochemical and structural characterization of the complex agarolytic enzyme system from the marine bacterium Zobellia galactanivorans (2012), J. Biol. Chem., 287, 30571-30584.
Organisms: Zobellia galactanivorans, Zobellia galactanivorans DSM 12802
Protein: porB (D7GXF9), porA (D7GXG0) (porB (D7GXF9): gene porB; porA (D7GXG0): gene porA) [Zobellia galactanivorans, Zobellia galactanivorans DSM 12802]
Natural substrates and products: beta-porphyranases degrade the sulfated polymers found in various quantities in natural agars. PorA displays a strict requirement for C6-sulfate in the -2- and +1-binding subsites, it does not accept methylation of the galactose unit in the -1 subsite [Zobellia galactanivorans, Zobellia galactanivorans DSM 12802]; beta-porphyranases degrade the sulfated polymers found in various quantities in natural agars. PorB tolerates the presence of 3-6-anhydro-L-galactose in subsite -2 it does not accept methylation of the galactose unit in the -1 subsite [Zobellia galactanivorans, Zobellia galactanivorans DSM 12802]
Substrates and products: agarose + H2O -> ? [Zobellia galactanivorans, Zobellia galactanivorans DSM 12802]; natural agar + H2O -> ? (extracted from Porphyra umbilicalis or from Gracilaria sp.) [Zobellia galactanivorans, Zobellia galactanivorans DSM 12802]
Function: evolution (the marine Bacteroidetes possesses a complex agarolytic system comprising four beta-agarases and five beta-porphyranases, all belonging to the glycoside hydrolase family 16, GH16, degradation patterns and structure comparisons, overview) [Zobellia galactanivorans]; evolution (the marine Bacteroidetes possesses a complex agarolytic system comprising four betaa-agarases and five beta-porphyranases, all belonging to the glycoside hydrolase family 16, GH16, degradation patterns and structure comparisons, overview) [Zobellia galactanivorans]; most intriguing feature in native PorAcat is the presence of a short loop insertion (residues 238-245), that protrudes into the active site cleft and binds at place of the -1-binding site [Zobellia galactanivorans]
pH optimum: 7.5 (assay at) [Zobellia galactanivorans]
Temperature optimum: 30 °C (assay at) [Zobellia galactanivorans]
Crystal structure: purified recombinant catalytic domain of PorA, hanging drop vapour diffusion method, mixing of 0.002 ml of 2.6 mg/ml protein solution with 0.001 ml of crytallization solution and equilibration against a 0.5 ml reservoir, X-ray diffraction structure determination and analysis at 1.1 A resolution, molecular replacement [Zobellia galactanivorans]
Cloning: gene porA, phylogenetic analysis, expression of N-terminal His6-tagged enzyme in Escherichia coli strain BL21(DE3) [Zobellia galactanivorans]; gene porB, phylogenetic analysis, expression N-terminal His6-tagged enzyme in Escherichia coli strain BL21(DE3) [Zobellia galactanivorans]
Purification: recombinant N-terminal His6-tagged enzyme from Escherichia coli strain BL21(DE3) by nickel affinity chromatography, ultrafiltration, and gel filtration [Zobellia galactanivorans]
Names used: PORA [Zobellia galactanivorans]; PORB [Zobellia galactanivorans]

Hehemann, J.H.; Kelly, A.G.; Pudlo, N.A.; Martens, E.C.; Boraston, A.B. Bacteria of the human gut microbiome catabolize red seaweed glycans with carbohydrate-active enzyme updates from extrinsic microbes (2012), Proc. Natl. Acad. Sci. USA, 109, 19786-19791.
Organisms: Phocaeicola plebeius, Phocaeicola plebeius DSM 17135
Protein: BACPLE_01689 (B5CY92), BACPLE_01693 (B5CY96) (BACPLE_01689 (B5CY92): gene BACPLE_01689; BACPLE_01693 (B5CY96): gene BACPLE_01693) [Phocaeicola plebeius, Phocaeicola plebeius DSM 17135]
Natural substrates and products: the enzyme degrades porphyran [Phocaeicola plebeius, Phocaeicola plebeius DSM 17135]
Function: evolution (the enzyme belongs to the glycoside hydrolase family 16, GH16, encoded in a polysaccharide utilization locus (PUL) obtained by horizontal gene transfer by the gut bacterium Bacteroides plebeius, genetic analysis, overview) [Phocaeicola plebeius]; evolution (the enzyme belongs to the glycoside hydrolase family 86, GH86, encoded in a polysaccharide utilization locus (PUL) obtained by horizontal gene transfer by the gut bacterium Bacteroides plebeius, genetic analysis, overview) [Phocaeicola plebeius]; the enzyme shows a multidomain architecture consisting of an N-terminal (beta/alpha)8 barrel and two C-terminal beta-sandwich domains, which align via their convex faces to the exterior of the (beta/alpha)8 barrel and connect with two N-terminal beta-strands that become part of these C-terminal beta-sandwich domains. The distal part of the barrel lacks the helix alpha2 in the outer ring and parts of the surface loops, which form the rim in the canonical (beta/alpha)8 barrel fold [Phocaeicola plebeius]
Expression: up-regulated (porphyran induces the gene locus encoding gene BACPLE_01689) [Phocaeicola plebeius]; up-regulated (porphyran induces the gene locus encoding gene BACPLE_01693) [Phocaeicola plebeius]
Subunits: the enzyme shows a multidomain architecture consisting of an N-terminal (beta/alpha)8 barrel and two C-terminal beta-sandwich domains, which align via their convex faces to the exterior of the (beta/alpha)8 barrel and connect with two N-terminal beta-strands that become part of these C-terminal beta-sandwich domains. The distal part of the barrel lacks the helix alpha2 in the outer ring and parts of the surface loops, which form the rim in the canonical (beta/alpha)8 barrel fold [Phocaeicola plebeius]
Crystal structure: purified enzyme comprising the catalytic domain (residues 25-599) in complex with product, X-ray diffraction structure determiation and analysis at 1.3 A resolution [Phocaeicola plebeius]
Cloning: gene BACPLE_01689, encoded in a polysaccharide utilization locus (PUL) obtained by horizontal gene transfer by the gut bacterium Bacteroides plebeius, DNA and amino acid sequence determination and analysis [Phocaeicola plebeius]; gene BACPLE_01693, encoded in a polysaccharide utilization locus (PUL) obtained by horizontal gene transfer by the gut bacterium Bacteroides plebeius, DNA and amino acid sequence determination and analysis [Phocaeicola plebeius]
Names used: BpGH16B [Phocaeicola plebeius]; BpGH86A [Phocaeicola plebeius]; PORA [Phocaeicola plebeius]; PORB [Phocaeicola plebeius]